Organism: Homo sapiens (Human)

Member: Ceramide synthase 4, gene CERS4, UniProt Q9HA82, EC 2.3.1.-, 2.3.1.24
  sphinganine + a fatty acyl-CoA => an N-acylsphinganine + CoA + H(+) [RHEA:34735] PMID:17977534, PMID:23530041, PMID:26887952
  sphinganine + octadecanoyl-CoA => N-(octadecanoyl)-sphinganine + CoA + H(+) [RHEA:36547] PMID:17977534, PMID:23530041, PMID:29632068, PMID:31916624
  eicosanoyl-CoA + sphinganine => N-eicosanoylsphinganine + CoA + H(+) [RHEA:36555] PMID:17977534, PMID:26887952
  docosanoyl-CoA + sphinganine => N-docosanoylsphinganine + CoA + H(+) [RHEA:36535]
  tetracosanoyl-CoA + sphinganine => N-tetracosanoylsphinganine + CoA + H(+) [RHEA:33591] PMID:31916624
  hexacosanoyl-CoA + sphinganine => N-hexacosanoylsphinganine + CoA + H(+) [RHEA:33351]
  sphing-4-enine + octadecanoyl-CoA => N-octadecanoylsphing-4-enine + CoA + H(+) [RHEA:36691]
  hexadecasphinganine + octadecanoyl-CoA => N-octadecanoylhexadecasphinganine + CoA + H(+) [RHEA:43044] PMID:23530041
  sphing-4-enine + a fatty acyl-CoA => an N-acylsphing-4-enine + CoA + H(+) [RHEA:23768] PMID:31916624
  Location: Endoplasmic reticulum membrane; Multi-pass membrane protein
  Evidence for the pathway: experimental (PMID:17977534, PMID:23530041, PMID:26887952, PMID:29632068)
Member: Ceramide synthase 5, gene CERS5, UniProt Q8N5B7, EC 2.3.1.291, 2.3.1.24
  a sphingoid base + hexadecanoyl-CoA => an N-hexadecanoyl-sphingoid base + CoA + H(+) [RHEA:61472] PMID:16951403, PMID:18541923, PMID:22144673, PMID:22661289, PMID:23530041, PMID:26887952, PMID:29632068, PMID:31916624
  sphinganine + hexadecanoyl-CoA => N-hexadecanoylsphinganine + CoA + H(+) [RHEA:36539] PMID:16951403, PMID:18541923, PMID:22144673, PMID:22661289, PMID:23530041, PMID:26887952, PMID:29632068, PMID:31916624
  hexadecasphinganine + hexadecanoyl-CoA => N-hexadecanoylhexadecasphinganine + CoA + H(+) [RHEA:43040] PMID:23530041
  sphing-4-enine + hexadecanoyl-CoA => N-hexadecanoylsphing-4-enine + CoA + H(+) [RHEA:36687] PMID:31916624
  2-hydroxyhexadecanoyl-CoA + sphinganine => N-(2-hydroxyhexadecanoyl)-sphinganine + CoA + H(+) [RHEA:36647] PMID:22144673
  sphinganine + tetradecanoyl-CoA => N-(tetradecanoyl)-sphinganine + CoA + H(+) [RHEA:36571]
  sphinganine + octadecanoyl-CoA => N-(octadecanoyl)-sphinganine + CoA + H(+) [RHEA:36547]
  sphinganine + (9Z)-octadecenoyl-CoA => N-(9Z-octadecenoyl)-sphinganine + CoA + H(+) [RHEA:36575]
  sphing-4-enine + a fatty acyl-CoA => an N-acylsphing-4-enine + CoA + H(+) [RHEA:23768] PMID:31916624
  sphinganine + a fatty acyl-CoA => an N-acylsphinganine + CoA + H(+) [RHEA:34735] PMID:16951403, PMID:18541923, PMID:22144673, PMID:22661289, PMID:23530041, PMID:26887952, PMID:29632068, PMID:31916624
  sphinga-4E,14Z-dienine + hexadecanoyl-CoA => N-hexadecanoyl-sphinga-4E,14Z-dienine + CoA + H(+) [RHEA:63888] PMID:31916624
  (4R)-hydroxysphinganine + hexadecanoyl-CoA => N-hexadecanoyl-(4R)-hydroxysphinganine + CoA + H(+) [RHEA:64008] PMID:31916624
  Regulation: Inhibited by fumonisin B1.
  Location: Endoplasmic reticulum membrane; Multi-pass membrane protein
  Function: Ceramide synthase that catalyzes the transfer of the fatty acyl chain from fatty acyl-CoA to a sphingoid base, with high selectivity toward palmitoyl-CoA (hexadecanoyl-CoA; C16:0-CoA) (PubMed:16951403, PubMed:18541923, PubMed:22144673, PubMed:22661289, PubMed:23530041, PubMed:26887952, PubMed:29632068, PubMed:31916624). Can use different sphingoid bases as substrates for ceramide synthesis, such as sphinganine in de novo synthesis, and sphing-4E-enine (sphingosine), (4R)-hydroxysphinganine (phytosphingosine) or sphinga-4E,14Z-dienine in salvage pathways (PubMed:31916624). Other fatty acyl-CoAs such as long-chain saturated stearoyl-CoA (octadecanoyl-CoA; C18:0-CoA), myristoyl-CoA (tetradecanoyl-CoA; C14:0-CoA), and monounsaturated oleoyl-CoA (9Z-octadecenoyl-CoA; C18:1-CoA) can also act as acyl donors, but with less efficiency than hexadecanoyl-CoA (By similarity). Plays a role in de novo ceramide synthesis and surfactant homeostasis in pulmonary epithelia (By similarity).
  Evidence for the pathway: experimental (PMID:18541923, PMID:22144673, PMID:22661289, PMID:23530041, PMID:26887952)
Member: Ceramide synthase 6, gene CERS6, UniProt Q6ZMG9, EC 2.3.1.-, 2.3.1.291, 2.3.1.24
  a sphingoid base + hexadecanoyl-CoA => an N-hexadecanoyl-sphingoid base + CoA + H(+) [RHEA:61472] PMID:17977534, PMID:23530041, PMID:26887952, PMID:31916624, PMID:39528795
  sphinganine + hexadecanoyl-CoA => N-hexadecanoylsphinganine + CoA + H(+) [RHEA:36539] PMID:17977534, PMID:23530041, PMID:26887952, PMID:31916624, PMID:39528795
  hexadecasphinganine + hexadecanoyl-CoA => N-hexadecanoylhexadecasphinganine + CoA + H(+) [RHEA:43040] PMID:23530041
  sphing-4-enine + hexadecanoyl-CoA => N-hexadecanoylsphing-4-enine + CoA + H(+) [RHEA:36687] PMID:31916624
  sphinganine + tetradecanoyl-CoA => N-(tetradecanoyl)-sphinganine + CoA + H(+) [RHEA:36571]
  sphinganine + octadecanoyl-CoA => N-(octadecanoyl)-sphinganine + CoA + H(+) [RHEA:36547]
  sphing-4-enine + a fatty acyl-CoA => an N-acylsphing-4-enine + CoA + H(+) [RHEA:23768] PMID:31916624
  sphinganine + a fatty acyl-CoA => an N-acylsphinganine + CoA + H(+) [RHEA:34735] PMID:17977534, PMID:23530041, PMID:26887952, PMID:31916624, PMID:39528795
  sphinga-4E,14Z-dienine + hexadecanoyl-CoA => N-hexadecanoyl-sphinga-4E,14Z-dienine + CoA + H(+) [RHEA:63888] PMID:31916624
  (4R)-hydroxysphinganine + hexadecanoyl-CoA => N-hexadecanoyl-(4R)-hydroxysphinganine + CoA + H(+) [RHEA:64008] PMID:31916624
  Location: Endoplasmic reticulum membrane; Multi-pass membrane protein
  Evidence for the pathway: experimental (PMID:17977534, PMID:23530041, PMID:26887952, PMID:39528795)
Member: Fatty acid desaturase 3, gene FADS3, UniProt Q9Y5Q0, EC 1.14.19.-
  an N-acylsphing-4-enine + 2 Fe(II)-[cytochrome b5] + O2 + 2 H(+) => an N-acyl-sphinga-4E,14Z-dienine + 2 Fe(III)-[cytochrome b5] + 2 H2O [RHEA:63928] PMID:31862735, PMID:31916624, PMID:37209771
  N-(hexanoyl)sphing-4-enine + 2 Fe(II)-[cytochrome b5] + O2 + 2 H(+) => N-hexanoyl-sphinga-4E,14Z-dienine + 2 Fe(III)-[cytochrome b5] + 2 H2O [RHEA:63940] PMID:31916624, PMID:37209771
  sphing-4-enine + 2 Fe(II)-[cytochrome b5] + O2 + 2 H(+) => sphinga-4E,14Z-dienine + 2 Fe(III)-[cytochrome b5] + 2 H2O [RHEA:76483] PMID:31862735
  (11E)-octadecenoyl-CoA + 2 Fe(II)-[cytochrome b5] + O2 + 2 H(+) => (11E,13Z)-octadecadienoyl-CoA + 2 Fe(III)-[cytochrome b5] + 2 H2O [RHEA:46056]
  N-acyl-1-deoxysphinganine + 2 Fe(II)-[cytochrome b5] + O2 + 2 H(+) => N-acyl-1-deoxysphing-14Z-enine + 2 Fe(III)-[cytochrome b5] + 2 H2O [RHEA:76487] PMID:31862735
  an N-acylsphinganine + 2 Fe(II)-[cytochrome b5] + O2 + 2 H(+) => an N-acylsphing-14Z-enine + 2 Fe(III)-[cytochrome b5] + 2 H2O [RHEA:76563] PMID:37209771
  Location: Endoplasmic reticulum membrane; Multi-pass membrane protein
  Evidence for the pathway: curator inference (PMID:31862735, PMID:31916624, PMID:37209771)
Member: Galactosylceramide sulfotransferase, gene GAL3ST1, UniProt Q99999, EC 2.8.2.11
  a beta-D-galactosyl-(1<->1')-N-acylsphing-4-enine + 3'-phosphoadenylyl sulfate => an N-acyl-1-beta-D-(3-O-sulfo)-galactosyl-sphing-4-enine + adenosine 3',5'-bisphosphate + H(+) [RHEA:20613] PMID:8830034
  a 1-O-alkyl-2-acyl-3-O-(beta-D-galactosyl)-sn-glycerol + 3'-phosphoadenylyl sulfate => a 1-O-alkyl-2-acyl-3-(beta-D-3-sulfogalactosyl)-sn-glycerol + adenosine 3',5'-bisphosphate + H(+) [RHEA:41744] PMID:8830034
  a beta-D-Gal-(1<->1')-ceramide + 3'-phosphoadenylyl sulfate => 1-(3-O-sulfo-beta-D-galactosyl)-ceramide + adenosine 3',5'-bisphosphate + H(+) [RHEA:43304] PMID:9030544
  a 1,2-diacyl-3-O-(beta-D-galactosyl)-sn-glycerol + 3'-phosphoadenylyl sulfate => 1,2-diacyl-3-(3-O-sulfo-beta-D-galactosyl)-sn-glycerol + adenosine 3',5'-bisphosphate + H(+) [RHEA:41748] PMID:8830034
  a beta-D-Gal-(1->4)-beta-D-Glc-(1<->1)-Cer(d18:1(4E)) + 3'-phosphoadenylyl sulfate => beta-D-3-sulfogalactosyl-(1->4)-beta-D-glucosyl-(1<->1')-N-acylsphing-4-enine + adenosine 3',5'-bisphosphate + H(+) [RHEA:41736] PMID:8830034
  Location: Golgi apparatus membrane; Single-pass type II membrane protein
  Evidence for the pathway: experimental (PMID:8830034)
Member: Non-lysosomal glucosylceramidase, gene GBA2, UniProt Q9HCG7, EC 3.2.1.45, 2.4.1.-, 3.2.1.-, 3.2.1.46
  a beta-D-glucosyl-(1<->1')-N-acylsphing-4-enine + H2O => an N-acylsphing-4-enine + D-glucose [RHEA:13269] PMID:17080196
  a beta-D-galactosyl-(1<->1')-N-acylsphing-4-enine + H2O => D-galactose + an N-acylsphing-4-enine [RHEA:14297] PMID:32144204
  beta-D-glucosyl-(1->3)-O-lithocholate + H2O => lithocholate + D-glucose [RHEA:58344] PMID:11489889, PMID:17080196, PMID:9111029
  beta-D-glucosyl-(1->3)-O-chenodeoxycholate + H2O => chenodeoxycholate + D-glucose [RHEA:58340] PMID:9111029
  a di-trans,poly-cis-dolichyl beta-D-glucosyl phosphate + chenodeoxycholate => beta-D-glucosyl-(1->3)-O-chenodeoxycholate + a di-trans,poly-cis-dolichyl phosphate + H(+) [RHEA:59104] PMID:9111029
  octyl beta-D-glucose + chenodeoxycholate => beta-D-glucosyl-(1->3)-O-chenodeoxycholate + octan-1-ol [RHEA:59108] PMID:9111029
  cholesteryl 3-beta-D-glucoside + H2O => cholesterol + D-glucose [RHEA:11956] PMID:32144204
  a beta-D-glucosyl-(1<->1')-N-acylsphing-4-enine + cholesterol <=> cholesteryl 3-beta-D-glucoside + an N-acylsphing-4-enine [RHEA:58264] PMID:32144204
  beta-D-glucosyl-N-(9Z-octadecenoyl)-sphing-4E-enine + cholesterol <=> N-(9Z-octadecenoyl)-sphing-4-enine + cholesteryl 3-beta-D-glucoside [RHEA:58324] PMID:32144204
  a beta-D-galactosyl-(1<->1')-N-acylsphing-4-enine + cholesterol <=> cholesteryl 3-beta-D-galactoside + an N-acylsphing-4-enine [RHEA:70235] PMID:32144204
  1-(beta-D-galactosyl)-N-dodecanoylsphing-4-enine + cholesterol <=> cholesteryl 3-beta-D-galactoside + N-dodecanoylsphing-4-enine [RHEA:70255] PMID:32144204
  Regulation: Inhibited by AMP-DMN/N -((5-adamantane-1-yl-methoxy)pentyl)-deoxynojirimycin (PubMed:11489889, PubMed:30308956). Activated by Mn(2+), Co(2+) and Mg(2+) and inhibited by Zn(2+) (PubMed:11489889). Enzymatic activity is dependent on membrane association and requires the presence of lipids (PubMed:11489889). The membrane-associated enzyme is not inhibited by condutiriol B epoxide and bromocondutiriol B epoxide (PubMed:11489889).
  Location: Endoplasmic reticulum membrane; Peripheral membrane protein; Cytoplasmic side. Golgi apparatus membrane; Peripheral membrane protein; Cytoplasmic side
  Evidence for the pathway: experimental (PMID:17080196, PMID:30308956, PMID:32144204)
Member: 3-ketodihydrosphingosine reductase, gene KDSR, UniProt Q06136, EC 1.1.1.102
  3-oxosphinganine + NADPH + H(+) => sphinganine + NADP(+) [RHEA:22640] PMID:15328338, PMID:19141869, PMID:28774589
  Location: Endoplasmic reticulum membrane; Multi-pass membrane protein
Member: Sphingosine-1-phosphate lyase 1, gene SGPL1, UniProt O95470, EC 4.1.2.27
  sphinganine 1-phosphate => hexadecanal + phosphoethanolamine [RHEA:18593] PMID:11018465, PMID:22784711, PMID:24809814, PMID:28165339
  sphing-4-enine 1-phosphate => (2E)-hexadecenal + phosphoethanolamine [RHEA:33507] PMID:22784711
  Cofactors: pyridoxal 5'-phosphate
  Location: Endoplasmic reticulum membrane; Single-pass type III membrane protein; Cytoplasmic side
  Evidence for the pathway: experimental (PMID:11018465, PMID:24809814, PMID:28165339)
Member: Sphingomyelin phosphodiesterase 2, gene SMPD2, UniProt O60906, EC 3.1.4.12
  a sphingomyelin + H2O => phosphocholine + an N-acylsphing-4-enine + H(+) [RHEA:19253] PMID:10608884, PMID:14741383
  an N-(acyl)-sphingosylphosphocholine + H2O => an N-acyl-sphingoid base + phosphocholine + H(+) [RHEA:45300] PMID:14741383
  1-O-octadecyl-sn-glycero-3-phosphocholine + H2O => 1-O-octadecyl-sn-glycerol + phosphocholine + H(+) [RHEA:39923] PMID:10608884, PMID:14741383
  1-O-hexadecyl-sn-glycero-3-phosphocholine + H2O => 1-O-hexadecyl-sn-glycerol + phosphocholine + H(+) [RHEA:36087] PMID:10608884
  1-hexadecanoyl-sn-glycero-3-phosphocholine + H2O => 1-hexadecanoyl-sn-glycerol + phosphocholine + H(+) [RHEA:41119] PMID:14741383
  a sphingosylphosphocholine + H2O => a sphingoid base + phosphocholine + H(+) [RHEA:45296] PMID:14741383
  Cofactors: Mg(2+)
  Location: Cell membrane; Multi-pass membrane protein
  Function: Catalyzes, at least in vitro, the hydrolysis of sphingomyelin to form ceramide and phosphocholine (PubMed:10608884). Also hydrolyzes 1-O-alkyl-2-lyso-sn-glycero-3-phosphocholine (lyso-platelet-activating factor) in vivo (PubMed:10608884). Also acts on 1-acyl-2-lyso-sn-glycero-3-phosphocholine (lyso-PC) and sphingosylphosphocholine (PubMed:10608884, PubMed:14741383).
  Evidence for the pathway: experimental (PMID:10608884, PMID:14741383)
Member: Sphingomyelin phosphodiesterase 3, gene SMPD3, UniProt Q9NY59, EC 3.1.4.12
  a sphingomyelin + H2O => phosphocholine + an N-acylsphing-4-enine + H(+) [RHEA:19253] PMID:15051724
  N-(15Z-tetracosenoyl)sphing-4-enine-1-phosphocholine + H2O => N-(15Z-tetracosenoyl)-sphing-4-enine + phosphocholine + H(+) [RHEA:45320] PMID:15051724
  N-(tetracosanoyl)-sphing-4-enine-1-phosphocholine + H2O => N-tetracosanoyl-sphing-4-enine + phosphocholine + H(+) [RHEA:45324] PMID:15051724
  an N-(acyl)-sphingosylphosphocholine + H2O => an N-acyl-sphingoid base + phosphocholine + H(+) [RHEA:45300] PMID:14741383
  1-hexadecanoyl-sn-glycero-3-phosphocholine + H2O => 1-hexadecanoyl-sn-glycerol + phosphocholine + H(+) [RHEA:41119] PMID:14741383
  1-O-octadecyl-sn-glycero-3-phosphocholine + H2O => 1-O-octadecyl-sn-glycerol + phosphocholine + H(+) [RHEA:39923] PMID:14741383
  a sphingosylphosphocholine + H2O => a sphingoid base + phosphocholine + H(+) [RHEA:45296] PMID:14741383
  N-(hexadecanoyl)-sphing-4-enine-1-phosphocholine + H2O => N-hexadecanoylsphing-4-enine + phosphocholine + H(+) [RHEA:45644]
  Cofactors: Mg(2+)
  Regulation: Inhibited by nSMase inhibitor GW4869 (PubMed:10823942). Binding of anionic phospholipids (APLs) such as phosphatidylserine (PS) and phosphatidic acid (PA) increases enzymatic activity (By similarity).
  Location: Golgi apparatus membrane; Lipid-anchor. Cell membrane; Lipid-anchor
  Evidence for the pathway: experimental (PMID:14741383, PMID:15051724)
Member: Serine palmitoyltransferase 1, gene SPTLC1, UniProt O15269, EC 2.3.1.50
  L-serine + hexadecanoyl-CoA + H(+) => 3-oxosphinganine + CO2 + CoA [RHEA:14761] PMID:19416851
  octadecanoyl-CoA + L-serine + H(+) => 3-oxoeicosasphinganine + CO2 + CoA [RHEA:33683] PMID:19416851
  tetradecanoyl-CoA + L-serine + H(+) => 3-oxohexadecasphinganine + CO2 + CoA [RHEA:35675] PMID:19416851
  dodecanoyl-CoA + L-serine + H(+) => 3-oxotetradecasphinganine + CO2 + CoA [RHEA:35679] PMID:19416851
  Cofactors: pyridoxal 5'-phosphate
  Regulation: SPT complex catalytic activity is negatively regulated by ORMDL proteins, including ORMDL3, in the presence of ceramides (PubMed:37308477). This mechanism allows to maintain ceramide levels at sufficient concentrations for the production of complex sphingolipids, but which prevents the accumulation of ceramides to levels that trigger apoptosis (Probable).
  Location: Endoplasmic reticulum membrane; Single-pass membrane protein
  Evidence for the pathway: experimental (PMID:19416851)
Member: Serine palmitoyltransferase 2, gene SPTLC2, UniProt O15270, EC 2.3.1.50
  L-serine + hexadecanoyl-CoA + H(+) = 3-oxosphinganine + CO2 + CoA [RHEA:14761] PMID:19416851
  octadecanoyl-CoA + L-serine + H(+) => 3-oxoeicosasphinganine + CO2 + CoA [RHEA:33683] PMID:19416851
  Cofactors: pyridoxal 5'-phosphate
  Regulation: SPT complex catalytic activity is negatively regulated by ORMDL proteins, including ORMDL3, in the presence of ceramides (PubMed:37308477). This mechanism allows to maintain ceramide levels at sufficient concentrations for the production of complex sphingolipids, but which prevents the accumulation of ceramides to levels that trigger apoptosis (Probable).
  Location: Endoplasmic reticulum membrane; Single-pass membrane protein
  Function: Component of the serine palmitoyltransferase multisubunit enzyme (SPT) that catalyzes the initial and rate-limiting step in sphingolipid biosynthesis by condensing L-serine and activated acyl-CoA (most commonly palmitoyl-CoA) to form long-chain bases (PubMed:19416851, PubMed:19648650, PubMed:20504773, PubMed:20920666). The SPT complex is composed of SPTLC1, SPTLC2 or SPTLC3 and SPTSSA or SPTSSB. Within this complex, the heterodimer consisting of SPTLC1 and SPTLC2/SPTLC3 forms the catalytic core (PubMed:19416851). The composition of the serine palmitoyltransferase (SPT) complex determines the substrate preference (PubMed:19416851). The SPTLC1-SPTLC2-SPTSSA complex shows a strong preference for C16-CoA substrate, while the SPTLC1-SPTLC3-SPTSSA isozyme uses both C14-CoA and C16-CoA as substrates, with a slight preference for C14-CoA (PubMed:19416851, PubMed:19648650). The SPTLC1-SPTLC2-SPTSSB complex shows a strong preference for C18-CoA substrate, while the SPTLC1-SPTLC3-SPTSSB isozyme displays an ability to use a broader range of acyl-CoAs, without apparent preference (PubMed:19416851, PubMed:19648650). Crucial for adipogenesis (By similarity).
Member: Serine palmitoyltransferase 3, gene SPTLC3, UniProt Q9NUV7, EC 2.3.1.50
  L-serine + hexadecanoyl-CoA + H(+) => 3-oxosphinganine + CO2 + CoA [RHEA:14761] PMID:17023427, PMID:19416851, PMID:19648650
  dodecanoyl-CoA + L-serine + H(+) => 3-oxotetradecasphinganine + CO2 + CoA [RHEA:35679] PMID:19416851, PMID:19648650
  tetradecanoyl-CoA + L-serine + H(+) => 3-oxohexadecasphinganine + CO2 + CoA [RHEA:35675] PMID:19416851, PMID:19648650
  octadecanoyl-CoA + L-serine + H(+) => 3-oxoeicosasphinganine + CO2 + CoA [RHEA:33683] PMID:19416851
  Cofactors: pyridoxal 5'-phosphate
  Regulation: SPT complex catalytic activity is negatively regulated by ORMDL proteins, including ORMDL3, in the presence of ceramides (By similarity). This mechanism allows to maintain ceramide levels at sufficient concentrations for the production of complex sphingolipids, but which prevents the accumulation of ceramides to levels that trigger apoptosis (Probable).
  Location: Endoplasmic reticulum membrane; Single-pass membrane protein
  Function: Component of the serine palmitoyltransferase multisubunit enzyme (SPT) that catalyzes the initial and rate-limiting step in sphingolipid biosynthesis by condensing L-serine and activated acyl-CoA (most commonly palmitoyl-CoA) to form long-chain bases (PubMed:19416851, PubMed:19648650). The SPT complex is composed of SPTLC1, SPTLC2 or SPTLC3 and SPTSSA or SPTSSB. Within this complex, the heterodimer consisting of SPTLC1 and SPTLC2/SPTLC3 forms the catalytic core. The composition of the serine palmitoyltransferase (SPT) complex determines the substrate preference (PubMed:19416851). The SPTLC1-SPTLC2-SPTSSA complex shows a strong preference for C16-CoA substrate, while the SPTLC1-SPTLC3-SPTSSA isozyme uses both C14-CoA and C16-CoA as substrates, with a slight preference for C14-CoA. The SPTLC1-SPTLC2-SPTSSB complex shows a strong preference for C18-CoA substrate, while the SPTLC1-SPTLC3-SPTSSB isozyme displays an ability to use a broader range of acyl-CoAs, without apparent preference (PubMed:19416851, PubMed:19648650).
  Evidence for the pathway: experimental (PMID:19416851, PMID:19648650)
Member: Serine palmitoyltransferase small subunit A, gene SPTSSA, UniProt Q969W0
  Location: Endoplasmic reticulum membrane; Multi-pass membrane protein
  Function: Component of the serine palmitoyltransferase multisubunit enzyme (SPT) that catalyzes the initial and rate-limiting step in sphingolipid biosynthesis by condensing L-serine and activated acyl-CoA (most commonly palmitoyl-CoA) to form long-chain bases (PubMed:19416851). The SPT complex is composed of SPTLC1, SPTLC2 or SPTLC3 and SPTSSA or SPTSSB. Within this complex, the heterodimer consisting of SPTLC1 and SPTLC2/SPTLC3 forms the catalytic core (PubMed:19416851). Within the SPT complex, SPTSSA stimulates the catalytic activity and plays a role in substrate specificity, which depends upon the overall complex composition (PubMed:19416851, PubMed:33558761). The SPTLC1-SPTLC2-SPTSSA complex shows a strong preference for C16-CoA substrate, while the SPTLC1-SPTLC3-SPTSSA isozyme uses both C14-CoA and C16-CoA as substrates, with a slight preference for C14-CoA (PubMed:19416851). Independently of its action as a SPT component, may be involved in MBOAT7 localization to mitochondria-associated membranes, a membrane bridge between the endoplasmic reticulum and mitochondria, may hence affect MBOAT7-catalyzed incorporation of arachidonic acid into phosphatidylinositol (PubMed:23510452).
Member: Serine palmitoyltransferase small subunit B, gene SPTSSB, UniProt Q8NFR3
  Location: Endoplasmic reticulum membrane; Multi-pass membrane protein
  Function: Component of the serine palmitoyltransferase multisubunit enzyme (SPT) that catalyzes the initial and rate-limiting step in sphingolipid biosynthesis by condensing L-serine and activated acyl-CoA (most commonly palmitoyl-CoA) to form long-chain bases (PubMed:19416851). The SPT complex is composed of SPTLC1, SPTLC2 or SPTLC3 and SPTSSA or SPTSSB. Within this complex, the heterodimer consisting of SPTLC1 and SPTLC2/SPTLC3 forms the catalytic core (PubMed:19416851). Within the SPT complex, SPTSSB stimulates the catalytic activity and plays a role in substrate specificity. SPT complexes with this subunit showing a preference for longer acyl-CoAs. The SPTLC1-SPTLC2-SPTSSB complex shows a strong preference for C18-CoA substrate, while the SPTLC1-SPTLC3-SPTSSB isozyme displays an ability to use a broader range of acyl-CoAs, without apparent preference (PubMed:19416851).
Member: Alpha-N-acetylneuraminide alpha-2,8-sialyltransferase, gene ST8SIA1, UniProt Q92185, EC 2.4.3.8
  an N-acetyl-alpha-neuraminyl-(2->3)-beta-D-galactosyl derivative + CMP-N-acetyl-beta-neuraminate = an N-acetyl-alpha-neuraminyl-(2->8)-N-acetyl-alpha-neuraminyl-(2->3)-beta-D-galactosyl derivative + CMP + H(+) [RHEA:19313] PMID:18348864, PMID:22885356, PMID:7937974, PMID:8058740, PMID:8195250, PMID:8631981, PMID:8706663
  a ganglioside GM3 (d18:1(4E)) + CMP-N-acetyl-beta-neuraminate => a ganglioside GD3 (d18:1(4E)) + CMP + H(+) [RHEA:41760] PMID:18348864, PMID:22885356, PMID:7937974, PMID:8058740, PMID:8195250, PMID:8631981, PMID:8706663
  a ganglioside GD3 (d18:1(4E)) + CMP-N-acetyl-beta-neuraminate => a ganglioside GT3 (d18:1(4E)) + CMP + H(+) [RHEA:41764] PMID:22885356, PMID:8631981
  a ganglioside GD1a (d18:1(4E)) + CMP-N-acetyl-beta-neuraminate => a ganglioside GT1a (d18:1(4E)) + CMP + H(+) [RHEA:41768] PMID:8706663
  a ganglioside GT1b (d18:1(4E)) + CMP-N-acetyl-beta-neuraminate => a ganglioside GQ1b (d18:1(4E)) + CMP + H(+) [RHEA:41772] PMID:8706663
  a ganglioside GM1b (d18:1(4E)) + CMP-N-acetyl-beta-neuraminate => a ganglioside GD1c (d18:1(4E)) + CMP + H(+) [RHEA:47576] PMID:8706663
  a ganglioside GD3 + CMP-N-acetyl-beta-neuraminate => a ganglioside GT3 + CMP + H(+) [RHEA:77295] PMID:8631981
  [alpha-N-acetylneuraminyl-(2->8)](n)-alpha-N-acetylneuraminyl-(2->8)-alpha-N-acetylneuraminyl-(2->3)-beta-D-galactosyl-(1->4)-beta-D-glucosyl-(1<->1)-ceramide + CMP-N-acetyl-beta-neuraminate => [alpha-N-acetylneuraminyl-(2->8)](n+1)-alpha-N-acetylneuraminyl-(2->8)-alpha-N-acetylneuraminyl-(2->3)-beta-D-galactosyl-(1->4)-beta-D-glucosyl-(1<->1)-ceramide + CMP + H(+) [RHEA:77371] PMID:8631981
  Location: Golgi apparatus membrane; Single-pass type II membrane protein
Member: Very-long-chain enoyl-CoA reductase, gene TECR, UniProt Q9NZ01, EC 1.3.1.93
  a very-long-chain (2E)-enoyl-CoA + NADPH + H(+) => a very-long-chain 2,3-saturated fatty acyl-CoA + NADP(+) [RHEA:14473] PMID:12482854
  (2E)-octadecenoyl-CoA + NADPH + H(+) => octadecanoyl-CoA + NADP(+) [RHEA:35351] PMID:12482854
  (2E,7Z,10Z,13Z,16Z)-docosapentaenoyl-CoA + NADPH + H(+) => (7Z,10Z,13Z,16Z)-docosatetraenoyl-CoA + NADP(+) [RHEA:39331] PMID:12482854
  (2E,7Z,10Z,13Z,16Z,19Z)-docosahexaenoyl-CoA + NADPH + H(+) => (7Z,10Z,13Z,16Z,19Z)-docosapentaenoyl-CoA + NADP(+) [RHEA:39467] PMID:12482854
  (2E,8Z,11Z,14Z)-eicosatetraenoyl-CoA + NADPH + H(+) => (8Z,11Z,14Z)-eicosatrienoyl-CoA + NADP(+) [RHEA:39319] PMID:12482854
  (2E)-hexadecenoyl-CoA + NADPH + H(+) => hexadecanoyl-CoA + NADP(+) [RHEA:36143] PMID:24220030, PMID:25049234
  Location: Endoplasmic reticulum membrane; Multi-pass membrane protein
  Function: Involved in both the production of very long-chain fatty acids for sphingolipid synthesis and the degradation of the sphingosine moiety in sphingolipids through the sphingosine 1-phosphate metabolic pathway (PubMed:25049234). Catalyzes the last of the four reactions of the long-chain fatty acids elongation cycle (PubMed:12482854). This endoplasmic reticulum-bound enzymatic process, allows the addition of 2 carbons to the chain of long- and very long-chain fatty acids/VLCFAs per cycle (PubMed:12482854). This enzyme reduces the trans-2,3-enoyl-CoA fatty acid intermediate to an acyl-CoA that can be further elongated by entering a new cycle of elongation (PubMed:12482854). Thereby, it participates in the production of VLCFAs of different chain lengths that are involved in multiple biological processes as precursors of membrane lipids and lipid mediators (PubMed:12482854). Catalyzes the saturation step of the sphingosine 1-phosphate metabolic pathway, the conversion of trans-2-hexadecenoyl-CoA to palmitoyl-CoA (PubMed:25049234).
  Evidence for the pathway: experimental (PMID:25049234)
Member: Ceramide glucosyltransferase, gene UGCG, UniProt Q16739, EC 2.4.1.80
  an N-acylsphing-4-enine + UDP-alpha-D-glucose => a beta-D-glucosyl-(1<->1')-N-acylsphing-4-enine + UDP + H(+) [RHEA:12088] PMID:8643456
  UDP-alpha-D-xylose + an N-acylsphing-4-enine => a beta-D-xylosyl-(1<->1')-N-acylsphing-4-enine + UDP + H(+) [RHEA:70243] PMID:33361282
  N-(9Z-octadecenoyl)-sphing-4-enine + UDP-alpha-D-xylose => beta-D-xylosyl-(1<->1')-N-(9Z-octadecenoyl)-sphing-4-enine + UDP + H(+) [RHEA:70247] PMID:33361282
  Location: Golgi apparatus membrane; Multi-pass membrane protein
  Evidence for the pathway: curator inference (PMID:33361282, PMID:8643456)

Pathway: sphingolipid metabolism (lipid metabolism) in Homo sapiens (Human). (part 2 of 2)
